Class: enzyme

Ligands:
1. STC-15 (inhibitor, inhibition; pIC50 8.2; human)
2. STM2457 (inhibitor, inhibition, selective; pIC50 7.8; human; PMID 33902106)
3. UZH2 (inhibitor, inhibition; pIC50 8.3; human; PMID 34431664)
4. lobeline (inhibitor, inhibition; human; PMID 39136667)
5. WD6305 (binding; human; PROTAC; PMID 38194973)

Target: methyltransferase 3, N6-adenosine-methyltransferase complex catalytic subunit
Family: Methyltransferases
Genes: human METTL3; mouse Mettl3; rat Mettl3